MNXR149307: glutharedoxin:arsenate oxidoreductase

Reaction: arsenate (MNXM1137656) + glutaredoxin (MNXM2524) = glutaredoxin disulfide (MNXM163397) + arsenite (MNXM739272)
Not balanced or not checked.
Compounds:
- arsenate (MNXM1137656; chebi:48597), HAsO4, charge -2, SMILES [H]O[As](=O)([O-])[O-]
- glutaredoxin (MNXM2524; chebi:48465)
- glutaredoxin disulfide (MNXM163397; chebi:48466)
- arsenite (MNXM739272; chebi:29242), H2AsO3, charge -1, SMILES [H]O[As]([O-])O[H]
EC numbers: 1.20.4.1 (arsenate reductase (glutathione/glutaredoxin))

The same reaction in each source database:
- ModelSEED rxn06961 (glutharedoxin:arsenate oxidoreductase; R05747): Arsenate + Glutaredoxin = Arsenite + Glutaredoxin disulfide
